A drug

## Properties
Formula: C11H17NO3. HCl
Exact mass: 247.0975
Mol weight: 247.72

## Efficacy
Antivertigo, Cardiotonic, Bronchodilator, beta-Adrenergic receptor agonist

## Targets
ADRB

## Pathways of the targets
Calcium signaling pathway (hsa04020)
Neuroactive ligand-receptor interaction (hsa04080)
Adrenergic signaling in cardiomyocytes (hsa04261)

## Metabolism
Enzyme: COMT

## Class
Cardiovascular agent
DG01703  Cardiotonic
DG01699  Catecholamine cardiotonic
DG01456  Adrenergic receptor agonist
DG01455  beta-Adrenergic receptor agonist
DG01951  Catecholamine adrenergic receptor agonist
Metabolizing enzyme substrate
DG01592  COMT substrate

This drug is Isoproterenol hydrochloride (USP).
KEGG drug D01390
Also called: dl-Isoprenaline hydrochloride (JAN); Isuprel (TN); Proternol-S (TN)

## Products
ISOPROTERENOL (Cipla USA), ISOPROTERENOL HYDROCHLORIDE (Amneal Pharmaceuticals LLC), ISOPROTERENOL HYDROCHLORIDE (Amphastar Pharmaceuticals), ISOPROTERENOL HYDROCHLORIDE (Armas Pharmaceuticals), ISOPROTERENOL HYDROCHLORIDE (Avenacy), ISOPROTERENOL HYDROCHLORIDE (Eugia US LLC), ISOPROTERENOL HYDROCHLORIDE (Gland Pharma Limited), ISOPROTERENOL HYDROCHLORIDE (Heritage Pharmaceuticals Inc. d/b/a Avet Pharmaceuticals), ISOPROTERENOL HYDROCHLORIDE (KVK-Tech), ISOPROTERENOL HYDROCHLORIDE (Micro Labs Limited), ISOPROTERENOL HYDROCHLORIDE (Nexus Pharmaceuticals LLC), ISOPROTERENOL HYDROCHLORIDE (Nordic Pharma), ISOPROTERENOL HYDROCHLORIDE (Nordic Pharma), ISOPROTERENOL HYDROCHLORIDE (Sagent Pharmaceuticals)

## Classification
Anatomical Therapeutic Chemical (ATC) classification > C CARDIOVASCULAR SYSTEM > C01 CARDIAC THERAPY > C01C CARDIAC STIMULANTS EXCL. CARDIAC GLYCOSIDES > C01CA Adrenergic and dopaminergic agents > C01CA02 Isoprenaline
Anatomical Therapeutic Chemical (ATC) classification > R RESPIRATORY SYSTEM > R03 DRUGS FOR OBSTRUCTIVE AIRWAY DISEASES > R03A ADRENERGICS, INHALANTS > R03AB Non-selective beta-adrenoreceptor agonists > R03AB02 Isoprenaline
Anatomical Therapeutic Chemical (ATC) classification > R RESPIRATORY SYSTEM > R03 DRUGS FOR OBSTRUCTIVE AIRWAY DISEASES > R03C ADRENERGICS FOR SYSTEMIC USE > R03CB Non-selective beta-adrenoreceptor agonists > R03CB01 Isoprenaline
Therapeutic category of drugs in Japan > 1  Agents affecting nervous system and sensory organs > 13  Agents affecting sensory organs > 133  Vertigo agents > 1339  Others
Therapeutic category of drugs in Japan > 2  Agents affecting individual organs > 21  Cardiovascular agents > 211  Cardiotonics > 2119  Others
Therapeutic category of drugs in Japan > 2  Agents affecting individual organs > 22  Respiratory organ agents > 225  Bronchodilators > 2252  Isoprenalines
Drug groups > Cardiovascular agent > DG01703  Cardiotonic > DG01699  Catecholamine cardiotonic > DG00211  Isoprenaline
Drug groups > Cardiovascular agent > DG01456  Adrenergic receptor agonist > DG01455  beta-Adrenergic receptor agonist > DG00211  Isoprenaline
Drug groups > Cardiovascular agent > DG01951  Catecholamine adrenergic receptor agonist > DG00211  Isoprenaline
Drug groups > Metabolizing enzyme substrate > DG01592  COMT substrate > DG00211  Isoprenaline
Target-based classification of drugs > G Protein-coupled receptors > Rhodopsin family > Adrenaline > ADRB
Drug metabolizing enzymes and transporters [br08309.html] > Drug metabolizing enzymes

## Comment
Catecholamine derivative
Therapeutic category: 1339 2119 2252
ATC code: C01CA02 R03AB02 R03CB01
Chemical structure group: DG00211
Product (DG00211): D01390<JP/US> D02150<JP>

## Cross-references
CAS: 51-30-9
PubChem: 7848453
ChEBI: 31453
LigandBox: D01390
J-GLOBAL: J231.236K
